L-arginine biosynthesis in Agrobacterium fabrum (strain C58 / ATCC 33970) (Agrobacterium tumefaciens (strain C58))

Class: Amino-acid biosynthesis

Sub-pathway: L-ornithine and N-acetyl-L-glutamate from L-glutamate and N(2)-acetyl-L-ornithine (cyclic)
Step 1 of 1: Arginine biosynthesis bifunctional protein ArgJ, gene argJ (Atu3518), UniProt Q8UA56, EC 2.3.1.35, 2.3.1.1
  N(2)-acetyl-L-ornithine + L-glutamate = N-acetyl-L-glutamate + L-ornithine [RHEA:15349]
  L-glutamate + acetyl-CoA = N-acetyl-L-glutamate + CoA + H(+) [RHEA:24292]
  Location: Cytoplasm
  Evidence for the pathway: by sequence model

Sub-pathway: N(2)-acetyl-L-ornithine from L-glutamate
Step 1 of 4: Arginine biosynthesis bifunctional protein ArgJ, gene argJ (Atu3518), UniProt Q8UA56, EC 2.3.1.35, 2.3.1.1
  N(2)-acetyl-L-ornithine + L-glutamate = N-acetyl-L-glutamate + L-ornithine [RHEA:15349]
  L-glutamate + acetyl-CoA = N-acetyl-L-glutamate + CoA + H(+) [RHEA:24292]
  Location: Cytoplasm
  Evidence for the pathway: by sequence model
Step 2 of 4: Acetylglutamate kinase, gene argB (Atu0380), UniProt Q8UIB7, EC 2.7.2.8
  N-acetyl-L-glutamate + ATP = N-acetyl-L-glutamyl 5-phosphate + ADP [RHEA:14629]
  Location: Cytoplasm
  Function: Catalyzes the ATP-dependent phosphorylation of N-acetyl-L-glutamate.
  Evidence for the pathway: by sequence model
Step 3 of 4: N-acetyl-gamma-glutamyl-phosphate reductase, gene argC (Atu1244), UniProt Q8UG00, EC 1.2.1.38
  N-acetyl-L-glutamate 5-semialdehyde + phosphate + NADP(+) = N-acetyl-L-glutamyl 5-phosphate + NADPH + H(+) [RHEA:21588]
  Location: Cytoplasm
  Function: Catalyzes the NADPH-dependent reduction of N-acetyl-5-glutamyl phosphate to yield N-acetyl-L-glutamate 5-semialdehyde.
  Evidence for the pathway: by sequence model
Step 4 of 4: Acetylornithine aminotransferase, gene argD (Atu0428), UniProt Q8UI71, EC 2.6.1.11
  N(2)-acetyl-L-ornithine + 2-oxoglutarate = N-acetyl-L-glutamate 5-semialdehyde + L-glutamate [RHEA:18049]
  Cofactors: pyridoxal 5'-phosphate
  Location: Cytoplasm
  Evidence for the pathway: by sequence model

Sub-pathway: carbamoyl phosphate from bicarbonate
Step 1 of 1: Carbamoyl phosphate synthase small chain, gene carA (Atu2170), UniProt Q8UDF7, EC 6.3.5.5
  hydrogencarbonate + L-glutamine + 2 ATP + H2O = carbamoyl phosphate + L-glutamate + 2 ADP + phosphate + 2 H(+) [RHEA:18633]
  L-glutamine + H2O = L-glutamate + NH4(+) [RHEA:15889]
  Evidence for the pathway: by sequence model
Step 1 of 1: Carbamoyl phosphate synthase large chain, gene carB (Atu2178), UniProt Q8UDE9, EC 6.3.4.16, 6.3.5.5
  hydrogencarbonate + L-glutamine + 2 ATP + H2O = carbamoyl phosphate + L-glutamate + 2 ADP + phosphate + 2 H(+) [RHEA:18633]
  hydrogencarbonate + NH4(+) + 2 ATP = carbamoyl phosphate + 2 ADP + phosphate + 2 H(+) [RHEA:18029]
  Cofactors: Mg(2+), Mn(2+)
  Function: Large subunit of the glutamine-dependent carbamoyl phosphate synthetase (CPSase). CPSase catalyzes the formation of carbamoyl phosphate from the ammonia moiety of glutamine, carbonate, and phosphate donated by ATP, constituting the first step of 2 biosynthetic pathways, one leading to arginine and/or urea and the other to pyrimidine nucleotides. The large subunit (synthetase) binds the substrates ammonia (free or transferred from glutamine from the small subunit), hydrogencarbonate and ATP and carries out an ATP-coupled ligase reaction, activating hydrogencarbonate by forming carboxy phosphate which reacts with ammonia to form carbamoyl phosphate.
  Evidence for the pathway: by sequence model

Sub-pathway: L-arginine from L-ornithine and carbamoyl phosphate
Step 1 of 3: Ornithine carbamoyltransferase, gene argF (Atu0429), UniProt Q8UI70, EC 2.1.3.3
  carbamoyl phosphate + L-ornithine = L-citrulline + phosphate + H(+) [RHEA:19513]
  Location: Cytoplasm
  Evidence for the pathway: by sequence model
Step 2 of 3: Argininosuccinate synthase, gene argG (Atu2667), UniProt Q8UC31, EC 6.3.4.5
  L-citrulline + L-aspartate + ATP = 2-(N(omega)-L-arginino)succinate + AMP + diphosphate + H(+) [RHEA:10932]
  Location: Cytoplasm
  Evidence for the pathway: by sequence model
Step 3 of 3: Argininosuccinate lyase 1, gene argH1 (Atu3599), UniProt Q8U9X6, EC 4.3.2.1
  2-(N(omega)-L-arginino)succinate = fumarate + L-arginine [RHEA:24020]
  Location: Cytoplasm
  Evidence for the pathway: by sequence model
Step 3 of 3: Argininosuccinate lyase 2, gene argH2 (Atu4651), UniProt Q8U705, EC 4.3.2.1
  2-(N(omega)-L-arginino)succinate = fumarate + L-arginine [RHEA:24020]
  Location: Cytoplasm
  Evidence for the pathway: by sequence model
